Popdc2 (MGI:MGI:1930150)
Organism: Mus musculus
Type: Gene Ontology causal activity model

Annotated activities:
- Popdc2 has cAMP binding [PMID 22354168]
- Popdc2 acts causally upstream of or within regulation of membrane potential [PMID 22354168]
- Popdc2 acts causally upstream of or within regulation of heart rate [PMID 22354168]
- Popdc2 acts causally upstream of or within sinoatrial node cell development [PMID 22354168]
Other statements:
- Popdc2 (located in membrane) [PMID 10882522]